5(S)-HETE (Homo sapiens): relations recorded in Recon X
The pairs below are inferred automatically from reactions and complexes. Any citations are for those, not for the pair itself.

5(S)-HETE is used to produce leukotriene B4(1-) [PMID 1326548, 7929234].